MNXR155367: Demethylation of cerivastatin-M23 to M24 in hepatocytes

Reaction: S-adenosyl-L-homocysteine (MNXM1102167) + 2 H(+) (MNXM1) + O2 (MNXM735438) + NADPH (MNXM738702) + Cerivastatin-M23 (MNXM744668) = S-adenosyl-L-methionine (MNXM1363767) + NADP(+) (MNXM5) + H2O2 (MNXM732620) + Cerivastatin-M24 (MNXM744669)
Mass and charge balanced.

The same reaction in each source database:
- BiGG CRVS23M24hc (Demethylation of cerivastatin-M23 to M24 in hepatocytes): Nicotinamide adenine dinucleotide phosphate + S-Adenosyl-L-methionine + Hydrogen peroxide + Cerivastatin-M24 = 2 H+ + Nicotinamide adenine dinucleotide phosphate - reduced + O2 O2 + S-Adenosyl-L-homocysteine + Cerivastatin-M23
